RHEA:74803: 2-(9Z,12Z-octadecadienoyl)-sn-glycero-3-phosphocholine + octadecanoyl-CoA = 1-octadecanoyl-2-(9Z,12Z)-octadecadienoyl-sn-glycero-3-phosphocholine + CoA

Left side:
- 2-(9Z,12Z-octadecadienoyl)-sn-glycero-3-phosphocholine [2-linoleoyl-sn-glycero-3-phosphocholine]: CHEBI:76084; formula C26H50NO7P, charge 0; SMILES CCCCC/C=C\C/C=C\CCCCCCCC(=O)O[C@H](CO)COP(=O)([O-])OCC[N+](C)(C)C
- octadecanoyl-CoA [stearoyl-CoA(4−)]: CHEBI:57394; formula C39H66N7O17P3S, charge -4; SMILES CCCCCCCCCCCCCCCCCC(=O)SCCNC(=O)CCNC(=O)[C@H](O)C(C)(C)COP(=O)([O-])OP(=O)([O-])OC[C@H]1O[C@@H](n2cnc3c(N)ncnc32)[C@H](O)[C@@H]1OP(=O)([O-])[O-]
Right side:
- 1-octadecanoyl-2-(9Z,12Z)-octadecadienoyl-sn-glycero-3-phosphocholine [1-octadecanoyl-2-[(9Z,12Z)-octadecadienoyl]-sn-glycero-3-phosphocholine]: CHEBI:84822; formula C44H84NO8P, charge 0; SMILES CCCCC/C=C\C/C=C\CCCCCCCC(=O)O[C@H](COC(=O)CCCCCCCCCCCCCCCCC)COP(=O)([O-])OCC[N+](C)(C)C
- CoA [coenzyme A(4−)]: CHEBI:57287; formula C21H32N7O16P3S, charge -4; SMILES CC(C)(COP(=O)([O-])OP(=O)([O-])OC[C@H]1O[C@@H](n2cnc3c(N)ncnc32)[C@H](O)[C@@H]1OP(=O)([O-])[O-])[C@@H](O)C(=O)NCCC(=O)NCCS
Reaction SMILES (left to right): CCCCC/C=C\C/C=C\CCCCCCCC(=O)O[C@H](CO)COP(=O)([O-])OCC[N+](C)(C)C.CCCCCCCCCCCCCCCCCC(=O)SCCNC(=O)CCNC(=O)[C@H](O)C(C)(C)COP(=O)([O-])OP(=O)([O-])OC[C@H]1O[C@@H](N2C=NC3=C2N=CN=C3N)[C@H](O)[C@@H]1OP(=O)([O-])[O-]>>[H][C@@](COC(=O)CCCCCCCCCCCCCCCCC)(COP(=O)([O-])OCC[N+](C)(C)C)OC(=O)CCCCCCC/C=C\C/C=C\CCCCC.CC(C)(COP(=O)([O-])OP(=O)([O-])OC[C@H]1O[C@@H](N2C=NC3=C2N=CN=C3N)[C@H](O)[C@@H]1OP(=O)([O-])[O-])[C@@H](O)C(=O)NCCC(=O)NCCS
Status: approved, chemically balanced.
Gene Ontology function: GO:0047190 2-acylglycerophosphocholine O-acyltransferase activity
Specific form of: a 2-acyl-sn-glycero-3-phosphocholine + an acyl-CoA = a 1,2-diacyl-sn-glycero-3-phosphocholine + CoA (RHEA:10332)

Enzymes curated in Swiss-Prot (2 proteins, 2 organisms):
- Homo sapiens (Human): LPGAT1, Acyl-CoA:lysophosphatidylglycerol acyltransferase 1 (Q92604; experimental; PMID:36049524)
- Mus musculus (Mouse): Lpgat1, Acyl-CoA:lysophosphatidylglycerol acyltransferase 1 (Q91YX5; by similarity)

Literature: PMID:36049524
